Organism: Escherichia coli K-12 MG1655
Source: ECMDB

Reactions of these enzymes among the pathway's metabolites
1. Adenosine triphosphate + Thiamine monophosphate => Adenosine diphosphate + Thiamine pyrophosphate; enzyme: Thiamine-monophosphate kinase (thiL)
2. Thiamine monophosphate + Adenosine triphosphate => Thiamine pyrophosphate + Adenosine diphosphate + ADP; enzyme: Thiamine-monophosphate kinase (thiL)

Proteins
HMP-PP phosphatase (cof, b0446, P46891); Thiamine-monophosphate kinase (thiL, b0417, P0AGG0); Thiamine-phosphate pyrophosphorylase (thiE, b3993, P30137)

Metabolites
2-((2R,5Z)-2-Carboxy-4-methylthiazol-5(2H)-ylidene)ethyl phosphate; 2-Methyl-4-amino-5-hydroxymethylpyrimidine diphosphate; ADP; Adenosine triphosphate; Carbon dioxide; Hydrogen ion; Pyridoxal 5'-phosphate; Pyrophosphate; Thiamine monophosphate; Thiamine pyrophosphate

Pathway: Vitamin B1/Thiamine (PW000892)